Type: small molecule
Organism: Homo sapiens

Curated causal relations that act on it:
Trifunctional enzyme (complex: HADHA, HADHB) up-regulates the quantity of [this small molecule] by chemical modification.
  Evidence (PMID 29551309; Homo sapiens): In humans, a single enzyme catalyzes the three last steps in the β-oxidation of long-chain fatty acids, the mitochondrial trifunctional protein (MTP) complex. The second step in the β-oxidation of fatty acids is the hydration of the trans-double bond to generate a 3-l-hydroxyacyl-coA ester, catalyzed by enoyl-coA hydratase.

trans-tetradec-2-enoyl-CoA (small molecule) up-regulates the quantity of [this small molecule] as its precursor.
  Evidence (PMID 29551309; Homo sapiens): In humans, a single enzyme catalyzes the three last steps in the β-oxidation of long-chain fatty acids, the mitochondrial trifunctional protein (MTP) complex. The second step in the β-oxidation of fatty acids is the hydration of the trans-double bond to generate a 3-l-hydroxyacyl-coA ester, catalyzed by enoyl-coA hydratase.

Trifunctional enzyme (complex: HADHA, HADHB) down-regulates the quantity of [this small molecule] by chemical modification.
  Evidence (PMID 29551309; Homo sapiens): The second step in the β-oxidation of fatty acids is the hydration of the trans-double bond to generate a 3-l-hydroxyacyl-coA ester, catalyzed by enoyl-coA hydratase. In the third step, 3-l-hydroxyacyl-coA dehydrogenase catalyzes the oxidation of the 3-l-hydroxyacyl-coA ester to a 3-ketoacyl-coA intermediate while NADH is generated from NAD+. The fourth and final step is the thiolytic cleavage of the chain by a ketothiolase, generating acetyl-coA and a fatty-acyl-coA two carbon atoms shorter. This shortened acyl-coA ester may start again the oxidation cycle. (Fig. 3) In humans, a single enzyme catalyzes the three last steps in the β-oxidation of long-chain fatty acids, the mitochondrial trifunctional protein (MTP) complex

Regulated entity: (S)-3-hydroxytetradecanoyl-CoA
Identifier: CHEBI:27466